ferric citrate transport system ATP-binding protein
KEGG ortholog K23184
Symbol: fecE
EC: 7.2.2.18

Pathways
  ABC transporters (map02010)

Functional classification
  KEGG Orthology (KO) > Brite Hierarchies > Protein families: signaling and cellular processes > Transporters
  Enzymes > 7. Translocases > 7.2  Catalysing the translocation of inorganic cations > 7.2.2  Linked to the hydrolysis of a nucleoside triphosphate > 7.2.2.18  ABC-type ferric citrate transporter
  Transporters > ABC transporters, prokaryotic type > Metallic cation, iron-siderophore and vitamin B12 transporters > Ferric citrate transporter

Genes in model organisms
  Escherichia coli K-12 MG1655: fecE
  Bacillus subtilis subsp. subtilis 168: yfmF

Cross-references
  COG: COG1120
  GO: 0015623
  TC: 3.A.1.14.1 3.A.1.14.8

References
  Staudenmaier H et al. Nucleotide sequences of the fecBCDE genes and locations of the proteins suggest a periplasmic-binding-protein-dependent transport mechanism for iron(III) dicitrate in Escherichia coli. J Bacteriol 171:2626-33 (1989) PMID:2651410
